5-methyldeoxycytosine
Homo sapiens, Comparative Toxicogenomics Database, MeSH C065701

Effects on cell and tissue processes:
- [Cadmium Chloride results in increased DNA modification] which results in increased abundance of 5-methyldeoxycytosine, in HeLa Cells (PMID 25111876)
- [Cadmium Chloride results in increased DNA modification] which results in increased abundance of 5-methyldeoxycytosine, in Hep G2 Cells (PMID 25111876)
